Pathway figure: Gasdermins augment the mitochondrial apoptotic pathway
Paper: Emerging insights on the role of gasdermins in infection and inflammatory diseases. Lipeng Tang, et al. Clin Transl Immunology. 2020;9(10):e1186. PMC7533414, F6
Text mining of the figure suggests these Homo sapiens genes: CASP1, CASP3, GSDME, GSDMD

Caption: Gasdermins augment the mitochondrial apoptotic pathway. (a) Caspase‐3, which is activated by intrinsic or extrinsic apoptotic pathway, cleaves GSDME to generate the pyroptotic GSDMENT fragment, which permeabilises the mitochondria membrane, releases cytochrome c (Cyt c) and activates the apoptosome in cancer cells and immortalised bone marrow‐derived macrophages (iBMDMs). Cyt c released through GSDMENT mitochondrial pores, in turn, drives caspase‐3 activation and GSDME cleavage. (b) Canonical or non‐canonical inflammasome‐induced GSDMDNT fragment can permeabilise the mitochondria and release Cyt c, finally enhancing the mitochondrial apoptotic pathway in cancer cells and iBMDMs. TNFR1, tumor necrosis factor receptor type 1; Cyt c, cytochrome c; CASP‐3, caspase‐3; CASP‐1, caspase‐1; CASP‐11, caspase‐11.
